Caption: The pathway of starch biosynthesis in leaves.Carbon assimilated via the Calvin cycle is partitioned with a fraction exported to the cytosol for sucrose synthesis and a fraction retained in the chloroplast for starch synthesis. Redox and allosteric regulation of the enzyme AGPase controls the flux of carbon into starch. Mutants deficient in plastidial PGI, PGM1 and AGPase have major reductions in starch contents, although small amounts remain, suggesting an alternative minor route (see text). Image reprinted from Zeeman et al. () with permission from Portland Press.
Paper: Starch Metabolism in Arabidopsis. Sebastian Streb, et al. Arabidopsis Book. 2012;10:e0160. PMC3527087, F6
Pathway figure: The pathway of starch biosynthesis in leaves.Carbon assimilated via the Calvin cycle is partitioned with a fraction exported to the cytosol for sucrose synthesis and a fraction retained in the chloroplast for starch synthesis
